One subsystem of iCstr1197FB23 (BioModels MODEL2304270003), a genome-scale metabolic model of Corynebacterium striatum: 59 reactions and 74 genes.

1. Acyl-CoA dehydrogenase (butanoyl-CoA), EC 1.3.3.6, 1.3.8.1, 1.3.8.7, 1.3.99.-, 1.3.99.3
   Butanoyl-CoA + FAD => Crotonoyl-CoA + FADH2 + 2 H+  (default)

2. 3-hydroxyacyl-CoA dehydratase (3-hydroxybutanoyl-CoA), EC 4.2.1.150, 4.2.1.17, 4.2.1.55
   (S)-3-Hydroxybutanoyl-CoA <=> Crotonoyl-CoA + H2O  (default)
   Genes: I6J27_03695 or I6J27_03705

3. Aldehyde dehydrogenase  formaldehyde  NAD, EC 1.2.1.46
   Formaldehyde + H2O + NAD+ => Formate + 2 H+ + NADH  (default)
   Genes: I6J27_10435 or I6J27_01295

4. Formate dehydrogenase, EC 1.2.1.2
   Formate + NAD+ => CO2 + NADH  (default)
   Genes: I6J27_00280 or (I6J27_11220 and I6J27_11225)

5. Formate-tetrahydrofolate ligase, EC 6.3.4.3
   ATP + Formate + 5,6,7,8-Tetrahydrofolate => 10-Formyltetrahydrofolate + ADP + Phosphate  (default)
   Genes: I6J27_09580

6. Methenyltetrahydrofolate cyclohydrolase, EC 1.5.1.15, 3.5.4.9
   H2O + 5,10-Methenyltetrahydrofolate <=> 10-Formyltetrahydrofolate + H+  (default)
   Genes: I6J27_09580 or I6J27_13590

7. Catalase, EC 1.11.1.21, 1.11.1.6
   2 Hydrogen peroxide => 2 H2O + O2  (default)
   Genes: I6J27_02035

8. Dihydroxyacetone kinase, EC 2.7.1.29
   ATP + Dihydroxyacetone => ADP + Dihydroxyacetone phosphate + H+  (default)
   Genes: I6J27_06845

9. Fructose-bisphosphate aldolase, EC 4.1.2.13
   D-Fructose 1,6-bisphosphate <=> Dihydroxyacetone phosphate + Glyceraldehyde 3-phosphate  (default)
   Genes: I6J27_04665

10. Triose-phosphate isomerase, EC 5.3.1.1
   Dihydroxyacetone phosphate <=> Glyceraldehyde 3-phosphate  (default)
   Genes: I6J27_09850

11. Glyceraldehyde-3-phosphate dehydrogenase, EC 1.2.1.12, 1.2.1.59
   Glyceraldehyde 3-phosphate + NAD+ + Phosphate <=> 3-Phospho-D-glyceroyl phosphate + H+ + NADH  (default)
   Genes: I6J27_09860 or I6J27_11630

12. Phosphoglycerate kinase, EC 2.7.2.3
   3-Phospho-D-glycerate + ATP <=> 3-Phospho-D-glyceroyl phosphate + ADP  (default)
   Genes: I6J27_09855

13. Transaldolase, EC 2.2.1.2
   Glyceraldehyde 3-phosphate + Sedoheptulose 7-phosphate <=> D-Erythrose 4-phosphate + D-Fructose 6-phosphate  (default)
   Genes: I6J27_09825

14. Transketolase, EC 2.2.1.1
   D-Erythrose 4-phosphate + D-Xylulose 5-phosphate <=> D-Fructose 6-phosphate + Glyceraldehyde 3-phosphate  (default)
   Genes: I6J27_09820

15. FORAMD, EC 3.5.1.49
   Formamide + H2O => Formate + Ammonium  (default)

16. Fumarase, EC 4.2.1.2
   Fumarate + H2O <=> L-Malate  (default)
   Genes: I6J27_11345

17. Malate dehydrogenase, EC 1.1.1.299, 1.1.1.37
   L-Malate + NAD+ <=> H+ + NADH + Oxaloacetate  (default)
   Genes: I6J27_06200 or I6J27_06525

18. Aspartate transaminase, EC 2.6.1.1
   2-Oxoglutarate + L-Aspartate <=> L-Glutamate + Oxaloacetate  (default)
   Genes: I6J27_12850 or I6J27_04475

19. L-alanine transaminase, EC 2.6.1.2
   2-Oxoglutarate + L-Alanine <=> L-Glutamate + Pyruvate  (default)
   Genes: I6J27_11120 or I6J27_04475

20. Glutamate dehydrogenase (NADP), EC 1.4.1.13, 1.4.1.3, 1.4.1.4
   L-Glutamate + H2O + NADP+ <=> 2-Oxoglutarate + H+ + NADPH + Ammonium  (default)
   Genes: I6J27_07655

21. Isocitrate dehydrogenase (NADP), EC 1.1.1.42
   Isocitrate + NADP+ <=> 2-Oxoglutarate + CO2 + NADPH  (default)
   Genes: I6J27_13485 or I6J27_13450

22. Phosphoserine transaminase, EC 2.6.1.52
   3-Phosphohydroxypyruvate + L-Glutamate => 2-Oxoglutarate + O-Phospho-L-serine  (default)
   Genes: I6J27_12175

23. Phosphoserine phosphatase (L-serine), EC 3.1.3.3
   H2O + O-Phospho-L-serine => Phosphate + L-Serine  (default)
   Genes: I6J27_09710 or (I6J27_00960 and I6J27_03060 and I6J27_05545)

24. Glycine hydroxymethyltransferase, reversible, EC 2.1.2.1
   L-Serine + 5,6,7,8-Tetrahydrofolate <=> Glycine + H2O + 5,10-Methylenetetrahydrofolate  (default)
   Genes: I6J27_11415

25. Glycine Cleavage System, EC 1.4.4.2, 1.8.1.4, 2.1.2.10
   Glycine + NAD+ + 5,6,7,8-Tetrahydrofolate => CO2 + 5,10-Methylenetetrahydrofolate + NADH + Ammonium  (default)
   Genes: I6J27_07135 or I6J27_07140 or I6J27_07145 or (I6J27_07135 and I6J27_07145)

26. Glycine cleavage system, cytosol, EC 1.4.4.2, 1.8.1.4, 2.1.2.10
   CO2 + 5,10-Methylenetetrahydrofolate + NADH + Ammonium => Glycine + NAD+ + 5,6,7,8-Tetrahydrofolate  (default)
   Genes: I6J27_07140

27. Methylenetetrahydrofolate dehydrogenase (NADP), EC 1.5.1.5
   5,10-Methylenetetrahydrofolate + NADP+ <=> 5,10-Methenyltetrahydrofolate + NADPH  (default)
   Genes: I6J27_13590

28. 5,10-methylenetetrahydrofolate reductase (NADH), EC 1.5.1.20
   H+ + 5,10-Methylenetetrahydrofolate + NADH => 5-Methyltetrahydrofolate + NAD+  (default)
   Genes: I6J27_03140

29. Serine O-acetyltransferase, EC 2.3.1.30
   Acetyl-CoA + L-Serine <=> O-Acetyl-L-serine + CoA  (default)
   Genes: I6J27_05395

30. Cysteine synthase, EC 2.5.1.47, 2.5.1.65
   O-Acetyl-L-serine + Hydrogen sulfide => Acetate + L-Cysteine  (default)
   Genes: I6J27_05400

31. Acetate kinase, EC 2.7.2.1, 2.7.2.15
   Acetate + ATP <=> Acetyl phosphate + ADP  (default)
   Genes: I6J27_04720

32. Phosphotransacetylase, EC 2.3.1.8
   Acetyl-CoA + Phosphate <=> Acetyl phosphate + CoA  (default)
   Genes: I6J27_04715

33. Succinyl-CoA:acetate CoA transferase, EC 2.8.3.18
   Acetate + Succinyl-CoA <=> Acetyl-CoA + Succinate  (default)
   Genes: I6J27_05325

34. Acetyl-CoA C-acetyltransferase, EC 2.3.1.9
   2 Acetyl-CoA <=> Acetoacetyl-CoA + CoA  (default)
   Genes: I6J27_13075 or I6J27_03700

35. 3-hydroxyacyl-CoA dehydrogenase (acetoacetyl-CoA), EC 1.1.1.35
   Acetoacetyl-CoA + H+ + NADH <=> (S)-3-Hydroxybutanoyl-CoA + NAD+  (default)
   Genes: I6J27_03690

36. 3-hydroxyacyl-CoA dehydrogenase (acetoacetyl-CoA), EC 1.1.1.35
   (S)-3-Hydroxybutanoyl-CoA + NAD+ => Acetoacetyl-CoA + H+ + NADH  (default)
   Genes: I6J27_03690

37. Acetyl-CoA carboxylase, EC 6.4.1.2
   Acetyl-CoA + ATP + Bicarbonate => ADP + H+ + Malonyl CoA + Phosphate  (default)
   Genes: I6J27_13050 or I6J27_13290

38. Citrate synthase, EC 2.3.3.1, 2.3.3.16, 2.3.3.3
   Acetyl-CoA + H2O + Oxaloacetate => Citrate + CoA + H+  (default)
   Genes: I6J27_12170

39. Aconitate hydratase, EC 4.2.1.3
   Citrate <=> Isocitrate  (default)
   Genes: I6J27_09695

40. Succinyl-CoA synthetase (ADP-forming), EC 6.2.1.5
   ATP + CoA + Succinate <=> ADP + Phosphate + Succinyl-CoA  (default)
   Genes: I6J27_05325 or (I6J27_03195 and I6J27_03200)

41. Succinyl-coA reductase (NADPH), EC 1.2.1.76
   H+ + NADPH + Succinyl-CoA <=> CoA + NADP+ + Succinic semialdehyde  (default)
   Genes: I6J27_03485

42. L-serine deaminase, EC 4.3.1.15, 4.3.1.17, 4.3.1.19
   L-Serine => Ammonium + Pyruvate  (default)
   Genes: I6J27_08380 or I6J27_08845

43. Pyruvate carboxylase, EC 6.4.1.1
   ATP + Bicarbonate + Pyruvate => ADP + H+ + Oxaloacetate + Phosphate  (default)
   Genes: I6J27_13300

44. Pyruvate dehydrogenase, EC 1.2.1.51, 1.2.4.1, 1.8.1.4, 2.3.1.12
   CoA + NAD+ + Pyruvate => Acetyl-CoA + CO2 + NADH  (default)
   Genes: (I6J27_07155 and I6J27_06910) or (I6J27_07155 and I6J27_01255 and I6J27_06910)

45. Glycolate oxidase, EC 1.1.3.15
   Glycolate + O2 => Glyoxylate + Hydrogen peroxide  (default)
   Genes: I6J27_10950

46. Gluconokinase, EC 2.7.1.12
   ATP + D-Gluconate <=> 6-Phospho-D-gluconate + ADP + H+  (default)

47. Phosphogluconate dehydrogenase, EC 1.1.1.351, 1.1.1.44
   6-Phospho-D-gluconate + NADP+ => CO2 + NADPH + D-Ribulose 5-phosphate  (default)
   Genes: I6J27_09420

48. Ribulose 5-phosphate 3-epimerase, EC 5.1.3.1
   D-Ribulose 5-phosphate <=> D-Xylulose 5-phosphate  (default)
   Genes: I6J27_09910

49. Hydroxypyruvate reductase (NADH), EC 1.1.1.26, 1.1.1.29, 1.1.1.81
   H+ + Hydroxypyruvate + NADH => (R)-Glycerate + NAD+  (default)
   Genes: I6J27_06305

50. Glycerate kinase, EC 2.7.1.31
   ATP + (R)-Glycerate => 3-Phospho-D-glycerate + ADP + H+  (default)
   Genes: I6J27_07650

51. Phosphoglycerate dehydrogenase, EC 1.1.1.95
   3-Phospho-D-glycerate + NAD+ => 3-Phosphohydroxypyruvate + H+ + NADH  (default)
   Genes: I6J27_10275 or I6J27_06305

52. Phosphoglycerate mutase, EC 5.4.2.1, 5.4.2.11, 5.4.2.12
   D-Glycerate 2-phosphate <=> 3-Phospho-D-glycerate  (default)
   Genes: I6J27_00860 or I6J27_01005 or I6J27_04095 or I6J27_06365

53. Glycerate kinase, EC 2.7.1.165, 2.7.1.31
   ATP + (R)-Glycerate => D-Glycerate 2-phosphate + ADP + H+  (default)
   Genes: I6J27_07650

54. Enolase, EC 4.2.1.11
   D-Glycerate 2-phosphate <=> H2O + Phosphoenolpyruvate  (default)
   Genes: I6J27_11505

55. Phosphoenolpyruvate carboxylase, EC 4.1.1.31
   CO2 + H2O + Phosphoenolpyruvate => H+ + Oxaloacetate + Phosphate  (default)
   Genes: I6J27_13510

56. Pyruvate kinase, EC 2.7.1.40
   ADP + H+ + Phosphoenolpyruvate => ATP + Pyruvate  (default)
   Genes: I6J27_07625

57. Propanoyl-CoA:NADP+ 2-oxidoreductase, EC 1.3.1.-, 1.3.1.84
   NADP+ + Propanoyl-CoA <=> H+ + NADPH + Propenoyl-CoA  (default)
   Genes: I6J27_03760

58. 6-phosphogluconolactonase, EC 3.1.1.31
   6-phospho-D-glucono-1,5-lactone + H2O => 6-Phospho-D-gluconate + H+  (default)
   Genes: I6J27_09840

59. Propionyl-CoA carboxylase, EC 6.4.1.3
   ATP + Bicarbonate + Propanoyl-CoA => ADP + H+ + (S)-Methylmalonyl-CoA + Phosphate  (default)
   Genes: I6J27_13245 and I6J27_13290

Genes: I6J27_13075, I6J27_03700, I6J27_13050, I6J27_13290, I6J27_04720, I6J27_09695, I6J27_11120, I6J27_04475, I6J27_10435, I6J27_01295, I6J27_12850, I6J27_02035, I6J27_12170, I6J27_05400, I6J27_06845, I6J27_03695, I6J27_03705, I6J27_11505, I6J27_04665, I6J27_00280, I6J27_11220, I6J27_11225, I6J27_09580, I6J27_11345, I6J27_09860, I6J27_11630, I6J27_11415, I6J27_07655, I6J27_07650, I6J27_07135, I6J27_07140, I6J27_07145, I6J27_10950, I6J27_09420, I6J27_03690, I6J27_06305, I6J27_13485, I6J27_13450, I6J27_06200, I6J27_06525, I6J27_13590, I6J27_03140, I6J27_13300, I6J27_03760, I6J27_07155, I6J27_06910, I6J27_01255, I6J27_10275, I6J27_09855, I6J27_09840, I6J27_00860, I6J27_01005, I6J27_04095, I6J27_06365, I6J27_13510, I6J27_13245, I6J27_12175, I6J27_09710, I6J27_00960, I6J27_03060, I6J27_05545, I6J27_04715, I6J27_07625, I6J27_09910, I6J27_05395, I6J27_08380, I6J27_08845, I6J27_03485, I6J27_05325, I6J27_03195, I6J27_03200, I6J27_09825, I6J27_09820, I6J27_09850

Subsystem: Carbon metabolism